Organism: Thermosipho melanesiensis (strain DSM 12029 / CIP 104789 / BI429)

Sub-pathway: L-methionine from S-methyl-5-thio-alpha-D-ribose 1-phosphate
Step 1 of 6: Methylthioribose-1-phosphate isomerase, gene mtnA (Tmel_0254), UniProt A6LJM7, EC 5.3.1.23
  5-(methylsulfanyl)-alpha-D-ribose 1-phosphate = 5-(methylsulfanyl)-D-ribulose 1-phosphate [RHEA:19989]
  Evidence for the pathway: by sequence model

Pathway: L-methionine biosynthesis via salvage pathway (amino-acid biosynthesis) in Thermosipho melanesiensis (strain DSM 12029 / CIP 104789 / BI429).
